Reaction: 1D-myo-inositol 1,4-bisphosphate + Diacylglycerol (homo sapiens, C16:0, C18:2) = 1-Phosphatidyl-1D-myo-inositol 4-phosphate (homo sapiens, C16:0, C18:2) + H2O
Not balanced or not checked.
Compounds:
- 1D-myo-inositol 1,4-bisphosphate (MNXM1103941; chebi:58282), C6H10O12P2, charge -4, SMILES O=P([O-])([O-])O[C@H]1[C@H](O)[C@@H](O)[C@H](OP(=O)([O-])[O-])[C@@H](O)[C@H]1O
- Diacylglycerol (homo sapiens, C16:0, C18:2) (MNXM145895; biggM:dag_hs_16_0_18_2)
- 1-Phosphatidyl-1D-myo-inositol 4-phosphate (homo sapiens, C16:0, C18:2) (MNXM146435; biggM:pail4p_hs_16_0_18_2)
- H2O (WATER; mnx:WATER), H2O, charge 0, SMILES [H]O[H]

The same reaction in each source database:
- BiGG: H+ + 1D-myo-Inositol 1,4-bisphosphate + Diacylglycerol (homo sapiens, C16:0, C18:2) = H2O H2O + 1-Phosphatidyl-1D-myo-inositol 4-phosphate (homo sapiens, C16:0, C18:2)

Names: Phosphatidylinositol 4-phosphate phospholipase C (C16:0,C18:2)

Source identifiers: BiGG PI4PLC_16_0_18_2
MetaNetX MNXR102794
